Clcn5 (MGI:MGI:99486)
GO-CAM causal activity model. Organism: Mus musculus.

Annotated activities:
- Clcn5 has chloride channel activity [sequence orthology: GO_REF:0000008]
- Clcn5 acts causally upstream of or within endocytosis [mutant phenotype: PMID 12815097]
- Clcn5 acts causally upstream of or within chloride transport [sequence orthology: GO_REF:0000008]
Other statements:
- Clcn5 (located in endosome (part of preameloblast)) [direct assay: PMID 25008349]